The intracellular cholesterol landscape: dynamic integrator of the immune response
The intracellular cholesterol landscape: dynamic integrator of the immune response. Michael B. Fessler. Trends Immunol. ;37(12):819-830. PMC5135597, F3

Abbreviations used: CoA: coenzyme A, PP: Pyrophosphate

Automatic matches of the figure's words to Homo sapiens gene names (unchecked): PTPN5
